Curated chemical-gene interactions, Comparative Toxicogenomics Database
Organism: Gallus gallus

The compound results in increased expression of mRNA:
- ESR2, HSD3B1, STAR (PMID 27832956)
- CYP1B1, CYP1C1 (PMID 22164255)
- CYP1A1 (PMID 17089722)
- CYP1A5 (PMID 23142756)

The compound affects the expression of mRNA:
- AHR, ARNT (PMID 26363503)

The compound results in decreased expression of mRNA:
- CYP19A1, ESR1 (PMID 27832956)

The compound results in increased activity of protein:
- AHR (PMID 22923492)

Interactions in context:
- the compound inhibits the reaction [LHB protein results in increased expression of CYP19A1 mRNA] (PMID 27832956)
- the compound promotes the reaction [Tetrachlorodibenzodioxin results in increased expression of CYP1A1 mRNA] (PMID 17089722)
- the compound inhibits the reaction [LHB protein results in increased expression of ESR1 mRNA] (PMID 27832956)
- the compound inhibits the reaction [LHB protein results in increased expression of ESR2 mRNA] (PMID 27832956)
- the compound affects the reaction [LHB protein results in increased expression of HSD3B1 mRNA] (PMID 27832956)
- the compound inhibits the reaction [LHB protein results in increased secretion of Estradiol] (PMID 27832956)
- the compound promotes the reaction [LHB protein results in increased expression of STAR mRNA] (PMID 27832956)
- the compound promotes the reaction [LHB protein results in increased secretion of Testosterone] (PMID 27832956)

Effects on cell and tissue processes:
- the compound results in decreased positive regulation of estradiol secretion, in Ovarian Follicle (PMID 27832956)
- the compound affects positive regulation of testosterone secretion, in Ovarian Follicle (PMID 27832956)

Compound: 3,4,5,3',4'-pentachlorobiphenyl (MeSH C023035)
